Reaction: UDP + delphinidin 3,3',5-tri-O-beta-D-glucoside + H(+) = UDP-alpha-D-glucose + delphinidin 3,5-bis-O-beta-D-glucoside
Mass and charge balanced.
Compounds:
- UDP (MNXM1102128; chebi:58223), C9H11N2O12P2, charge -3, SMILES O=C1C=CN([C@@H]2O[C@H](COP(=O)([O-])OP(=O)([O-])[O-])[C@@H](O)[C@H]2O)C(=O)N1
- delphinidin 3,3',5-tri-O-beta-D-glucoside (MNXM1370313; chebi:77844), C33H40O22, charge 0, SMILES [O-]C1=CC(O[C@@H]2O[C@H](CO)[C@@H](O)[C@H](O)[C@H]2O)=C2C=C(O[C@@H]3O[C@H](CO)[C@@H](O)[C@H](O)[C@H]3O)C(C3=CC(O)=C(O)C(O[C@@H]4O[C@H](CO)[C@@H](O)[C@H](O)[C@H]4O)=C3)=[O+]C2=C1
- H(+) (MNXM1; mnx:PROTON), H, charge 1, SMILES [H+]
- UDP-alpha-D-glucose (MNXM1364019; chebi:58885), C15H22N2O17P2, charge -2, SMILES O=C1C=CN([C@@H]2O[C@H](COP(=O)([O-])OP(=O)([O-])O[C@H]3O[C@H](CO)[C@@H](O)[C@H](O)[C@H]3O)[C@@H](O)[C@H]2O)C(=O)N1
- delphinidin 3,5-bis-O-beta-D-glucoside (MNXM1371155; chebi:77838), C27H30O17, charge 0, SMILES [O-]C1=CC(O[C@@H]2O[C@H](CO)[C@@H](O)[C@H](O)[C@H]2O)=C2C=C(O[C@@H]3O[C@H](CO)[C@@H](O)[C@H](O)[C@H]3O)C(C3=CC(O)=C(O)C(O)=C3)=[O+]C2=C1

The same reaction in each source database:
- KEGG: Delphinidin 3,5-diglucoside + UDP-glucose <=> Delphinidin 3,5,3'-triglucoside + UDP
- MetaCyc: UDP-alpha-D-glucose + delphinidin 3,5-di-O-beta-D-glucoside => H+ + delphinidin 3,3',5-tri-O-beta-D-glucoside + UDP
- Rhea: delphinidin 3,5-bis-O-beta-D-glucoside + UDP-alpha-D-glucose = delphinidin 3,3',5-tri-O-beta-D-glucoside + UDP + H(+)
- SABIO-RK: UDP-D-glucose + Delphinidin 3,5-di-O-glucoside = UDP + Delphinidin 3,3',5-tri-O-glucoside
- SABIO-RK: UDP-D-glucose + Delphinidin 3,5-di-O-glucoside = UDP + Delphinidin 3,3',5-tri-O-beta-glucoside

Names: UDP-glucose:anthocyanin 3'-O-beta-D-glucosyltransferase; delphinidin 3,5-di-O-glucoside 3'-O-glucosyltransferase
EC numbers: 2.4.1.238 (delphinidin 3,5-di-O-glucoside 3'-O-glucosyltransferase)
Source identifiers: KEGG R07912, MetaCyc RXN-8231, Rhea 35627, SABIO-RK 13276, SABIO-RK 13277
MetaNetX MNXR198211
